SynGO synapse annotation of Wasl
Organism: Rattus norvegicus
Type: Gene Ontology causal activity model
Rationale: Fig.2: "Inhibition of N-WASP activity by wiskostatin affects excitatory, but not inhibitory, synapses." - Literal: "wiskostatin treatment had a significant effect on the density of excitatory glutamatergic synapses as the number of PSD-95 puncta was decreased by >50% (Fig. 2C). Because excitatory synapses can form on dendritic spines or on the dendritic shaft, we assessed the effects of wiskostatin treatment on each of these types of excitatory synapses. Wiskostatin treatment decreased the number of excitatory synapses that formed on spines by almost 90% (20.4 ± 1.7 in controls versus 2.3 ± 0.6 in wiskostatin-treated) but had no significant effect on shaft synapses (20.2 ± 1.7 in controls versus 19.6 ± 1.6 in wiskostatin-treated)." Fig.3: "Knock down of endogenous N-WASP affects spines and synapses." - Literal: "When neurons were transfected with the N-WASP RNAi construct at day 6 and then fixed and stained for SV2 and PSD-95 at day 12, a 2- to 3-fold decrease in the number of dendritic spines and synapses was observed compared with cells expressing a scrambled RNAi construct or empty pSUPER vector (Fig. 3, B and C, and supplemental Fig. S2)." Fig.4: "N-WASP binding to actin and the Arp 2/3 complex is important for dendritic spine and synapse formation." - Literal: "Expression of GFP-N-WASP caused a small but significant increase in the density of dendritic spines and synapses compared with GFP alone (Fig. 4, B and C). Expression of N-WASP lacking the C-terminal VCA region (ΔWA) significantly decreased the number of spines and synapses compared with control neurons expressing GFP, but protrusions were still observed along the dendrites of N-WASP-ΔWA-expressing neurons (Fig. 4, B and C, and supplemental Fig. S3).". Experimental description: Cell Culture and Transfection-Hippocampal low density cultures were prepared as described previously (18). Reference 18 is entitled: Rat Hippocampal Neurons in Low-density Culture (Banker, G., and Goslin, K., eds) pp. 339-370, MIT Press, Cambridge, MA 8/2/2018 Pim - Species of overexpressed N-Wasp is not stated in the paper. Annotation was made based on the endogenous N-Wasp protein.

Annotated activities:
1. activity of Wasl [RNAi, cell-based assay, over expression analysis, pharmacological assay, wide-field fluorescence microscopy: PMID 18430734]
   part of: postsynaptic actin cytoskeleton organization (occurs in glutamatergic synapse (part of hippocampal formation)) [PMID 18430734]

Gene products: Wasl